RHEA:61512: malvidin + UDP-alpha-D-glucose = malvidin 3-O-beta-D-glucoside + UDP

Left side:
- malvidin [malvidin(1−)]: CHEBI:144781; formula C17H13O7, charge -1; SMILES COc1cc(-c2[o+]c3cc(O)cc([O-])c3cc2[O-])cc(OC)c1O
- UDP-alpha-D-glucose [UDP-α-D-glucose(2−)]: CHEBI:58885; formula C15H22N2O17P2, charge -2; SMILES O=c1ccn([C@@H]2O[C@H](COP(=O)([O-])OP(=O)([O-])O[C@H]3O[C@H](CO)[C@@H](O)[C@H](O)[C@H]3O)[C@@H](O)[C@H]2O)c(=O)[nH]1
Right side:
- malvidin 3-O-beta-D-glucoside [malvidin 3-O-β-D-glucoside betaine]: CHEBI:144782; formula C23H24O12, charge 0; SMILES COc1cc(-c2[o+]c3cc(O)cc([O-])c3cc2O[C@@H]2O[C@H](CO)[C@@H](O)[C@H](O)[C@H]2O)cc(OC)c1O
- UDP [UDP(3−)]: CHEBI:58223; formula C9H11N2O12P2, charge -3; SMILES O=c1ccn([C@@H]2O[C@H](COP(=O)([O-])OP(=O)([O-])[O-])[C@@H](O)[C@H]2O)c(=O)[nH]1
Reaction SMILES (left to right): COC1=CC(C2=[O+]C3=C\C(O)=C/C([O-])=C\3C=C2[O-])=CC(OC)=C1O.O=C1C=CN([C@@H]2O[C@H](COP(=O)([O-])OP(=O)([O-])O[C@H]3O[C@H](CO)[C@@H](O)[C@H](O)[C@H]3O)[C@@H](O)[C@H]2O)C(=O)N1>>COC1=CC(C2=[O+]C3=C\C(O)=C/C([O-])=C\3C=C2O[C@@H]2O[C@H](CO)[C@@H](O)[C@H](O)[C@H]2O)=CC(OC)=C1O.O=C1C=CN([C@@H]2O[C@H](COP(=O)([O-])OP(=O)([O-])[O-])[C@@H](O)[C@H]2O)C(=O)N1
Status: approved, chemically balanced.
Gene Ontology function: GO:0047213 anthocyanidin 3-O-glucosyltransferase activity
Specific form of: an anthocyanidin + UDP-alpha-D-glucose + H(+) = an anthocyanidin 3-O-beta-D-glucoside + UDP (RHEA:20093)

Enzymes curated in Swiss-Prot (2 proteins, 2 organisms):
- Rhododendron delavayi (Rhododendron) (Rhododendron arboreum subsp. delavayi): 3GT1, Anthocyanidin 3-O-galactosyltransferase 3GT1 (P0DO58; physiological direction left-to-right; experimental; PMID:35651780)
- Vitis vinifera (Grape): UFGT, Anthocyanidin 3-O-glucosyltransferase UFGT (P51094; physiological direction left-to-right; experimental; PMID:9535914)

Literature: PMID:22098678, PMID:35651780, PMID:9535914
